MNXR185805: reaction in the MetaNetX namespace

Reaction: acetyl-CoA + serotonin = CoA
Not balanced or not checked.
Compounds:
- acetyl-CoA (MNXM1104266; chebi:57288), C23H34N7O17P3S, charge -4, SMILES CC(=O)SCCNC(=O)CCNC(=O)[C@H](O)C(C)(C)COP(=O)([O-])OP(=O)([O-])OC[C@H]1O[C@@H](N2C=NC3=C2N=CN=C3N)[C@H](O)[C@@H]1OP(=O)([O-])[O-]
- serotonin (MNXM357; chebi:350546), C10H13N2O, charge 1, SMILES [NH3+]CCC1=CNC2=C1C=C(O)C=C2
- CoA (MNXM727276; chebi:57287), C21H32N7O16P3S, charge -4, SMILES CC(C)(COP(=O)([O-])OP(=O)([O-])OC[C@H]1O[C@@H](N2C=NC3=C2N=CN=C3N)[C@H](O)[C@@H]1OP(=O)([O-])[O-])[C@@H](O)C(=O)NCCC(=O)NCCS

The same reaction in each source database:
- ModelSEED rxn44581: Acetyl-CoA + Serotonin = CoA + H+
